Cyperaquinone
KEGG compound C10322
Also called: 3-Methyl-6-prop-1-en-2-ylfuro[3,2-f][1]benzofuran-4,8-dione

Properties
- Formula: C14H10O4
- Exact mass: 242.0579
- Mol weight: 242.23

Cross-references
- CAS: 26962-40-3
- PubChem: 12508
- ChEBI: 4040
- KNApSAcK: C00002811
- NIKKAJI: J19.773D
